MNXR174897: nonpolar-amino-acid-transporting ATPase

Reaction: H(+) [side 1] + 4-fluoro-L-tryptophan [side 1] + ADP [side 1] + phosphate [side 1] = 4-fluoro-L-tryptophan [side 2] + ATP [side 1] + H2O [side 1]
Mass and charge balanced. Transport between compartments.
EC numbers: 3.6.3.22 (Transferred entry: 7.4.2.2)

The same reaction in each source database:
- ModelSEED rxn18582 (nonpolar-amino-acid-transporting ATPase; 3.6.3.22-RXN.ce.metaexp.CPD0-922_CPD0-922; ATP phosphohydrolase (nonpolar-amino-acid-transporting)): H2O [inside] + ATP [inside] + 4-fluoro-L-tryptophan [outside] = ADP [inside] + Phosphate [inside] + H+ [inside] + 4-fluoro-L-tryptophan [inside]
